# CAZyme families acting on host glycan

Family to substrate map curated by dbCAN from CAZy.

GH99: N-glycan endo-a-1,2-mannosidase (EC 3.2.1.198); acts on N-glycans
GH35: antigen exo-b-1,3-galactosidase (EC 3.2.1.-); acts on galactan and arabinogalactan
CBM47: Modules of approx 150 residues. Fucose-binding activity demonstrated; acts on fucose
CBM57: Created from reading Schallus et al (2008) Mol Biol Cell. 19:3404-3414 [PMID: 18524852] and finding related domains attached to various glycosidases.; acts on glycosidases
CBM100: chondroitin sulfate binding associated with a PL29 in Polaribacter haliotis; acts on chondroitin sulfate
CBM32: Binding to galactose and lactose has been demonstrated for the module of Micromonospora viridifaciens sialidase (PMID: 16239725). Binding to polygalacturonic acid has been shown for a Yersinia member (PMID: 17292916). Binding to LacNAc (beta-D-galactosyl-1,4-beta-D-N-acetylglucosamine) has been shown for an N-acetylglucosaminidase from Clostridium perfingens (PMID: 16990278).; acts on galactose, lactose, LacNAc
CBM51: Modules of approx. 150 residues found attached to various enzymes from families GH2, GH27, GH31, GH95, GH98 and GH101 . Binding to galactose and to blood group A/B-antigens demonstrated in the case of C. perfringens GH95CBM51 and GH98CBM51 respectively [Gregg KJ et al. (2008) J. Biol. Chem. 283:12604-13 PMID: 18292090].; acts on galactose and to blood group A/B-antigens
CBM70: The hyaluronan-specific binding function of the N-terminal CBM70 module of Streptococcus pneumoniae hyaluronate lyase has been demonstrated.; acts on hyaluronan
CBM71: The two CBM71s of S. pneumoniae BgaA bind lactose and LacNAc.; acts on lactose and LacNAc
CBM93: Modules of approx. 160 residues with broad specificity glycan-binding properties, located at the N-terminus of GH33 sialidases.; acts on sialylated and non-sialylated glycans
CBM94: Modules of approx. 150 residues found at the C-terminus of the GT54 in eukaryotes. Involved in N-glycosylation by the binding of N-Acetylglucosamine; acts on glycoprotein N-glycosylation
CE9: N-acetylglucosamine 6-phosphate deacetylase (EC 3.5.1.25)
GH101: endo-alpha-N-acetylgalactosaminidase (EC 3.2.1.97); acts on mucin
GH109: alpha-N-acetylgalactosaminidase (EC 3.2.1.49); acts on mucin-type O-glycans
GH109: beta-N-acetylhexosaminidase (EC 3.2.1.52); acts on mucin-type O-glycans
GH110: alpha-1,3-galactosidase (EC 3.2.1.-); acts on blood group B substances, host glycans
GH110: Blood group B alpha-1,3-galactosidase (EC 3.2.1.-); acts on blood group B substances, host glycans
GH111: keratan sulfate hydrolase (endo-beta-N-acetylglucosaminidase) (EC 3.2.1.-); acts on keratan, host glycans
GH116: acid beta-glucosidase/beta-glucosylceramidase (EC 3.2.1.45); acts on lipid glucosylceramide (host cell surface)
GH123: glycosphingolipid beta-N-acetylgalactosaminidase (EC 3.2.1.-); acts on glycosphingolipid (host glycan)
GH123: beta-N-acetylgalactosaminidase (EC 3.2.1.53); acts on glycosphingolipid (host glycan)
GH129: alpha-N-acetylgalactosaminidase (EC 3.2.1.49); acts on mucin-type O-glycans
GH156: exo-alpha-sialidase (EC 3.2.1.18); acts on sialic acid (O-glycan, N-glycan, mucin, host glycan)
GH16: endo-beta-1,4-galactosidase (EC 3.2.1.-); acts on mucin-type O-glycans
GH16: keratan-sulfate endo-1,4-beta-galactosidase (EC 3.2.1.103); acts on keratan sulfate (host glycan)
GH16: hyaluronidase (EC 3.2.1.35); acts on hyaluronate (glycosaminoglycan of host glycan)
GH163: endo-beta-N-acetylglucosaminidase cleaving GlcNAc-beta-1,2-Man (EC 3.2.1.-); acts on N-glycan (host glycan)
GH177: exo-alpha-sialidase (EC 3.2.1.18); acts on glycoproteins
GH18: endo-beta-N-acetylglucosaminidase (EC 3.2.1.96); acts on N-glycan (host glycan)
GH181: exo-alpha-sialidase (EC 3.2.1.18); acts on mucin-type O-glycans
GH185: beta-N-acetyl-6-sulfo-glucosaminidase (EC 3.2.1.-); acts on N-glycan (host glycan)
GH2: mannosylglycoprotein endo-beta-mannosidase (EC 3.2.1.152); acts on N-glycan (plant)
GH20: beta-6-SO3-N-acetylglucosaminidase (EC 3.2.1.-); acts on mucin
GH20: beta-hexosaminidase (EC 3.2.1.52); acts on N-glycan (host glycan, human milk oligosaccharides, chitin)
GH27: alpha-N-acetylgalactosaminidase (EC 3.2.1.49); acts on human blood group A, mucin, host glycan
GH29: alpha-1,3/1,4-L-fucosidase (EC 3.2.1.111); acts on human milk oligosaccharides, mucin, host glycan
GH29: alpha-L-fucosidase (EC 3.2.1.51); acts on human milk oligosaccharides, mucin, host glycan
GH29: alpha-1,2-L-fucosidase (EC 3.2.1.63); acts on human milk oligosaccharides, mucin, host glycan
GH3: beta-glucosylceramidase (EC 3.2.1.45); acts on glycosphingolipid (host glycan)
GH30: glucosylceramidase (EC 3.2.1.45); acts on glucosylsphingosine, glucosylceramide (host glycans)
GH31: alpha-N-acetylgalactosaminidase (EC 3.2.1.217); acts on human blood group A, mucin, host glycan
GH36: alpha-N-acetylgalactosaminidase (EC 3.2.1.49); acts on acetylgalactosamine (human blood group A and b, mucin glycoproteins)
GH39: alpha-L-iduronidase (EC 3.2.1.76); acts on glycosaminoglycans heparan sulfate and dermatan sulfate (host glycan)
GH56: chondroitin hydrolase (EC 3.2.1.-); acts on glycosaminoglycan, hyaluronan, chondroitin sulfate, host glycan
GH56: hyaluronan endo-b-1,4-N-acetylglucosaminidase (EC 3.2.1.35); acts on glycosaminoglycan, hyaluronan, chondroitin sulfate, host glycan
GH79: heparanase (EC 3.2.1.166); acts on heparan sulfate proteoglycans
GH79: baicalin beta-glucuronidase (EC 3.2.1.167); acts on heparan sulfate proteoglycans
GH79: hyaluronoglucuronidase (EC 3.2.1.36); acts on hyaluronan
GH83: neuraminidase (EC 3.2.1.18); acts on paramyxovirus cleaves sialic acid of host glycans
GH84: [protein]-3-O-(GlcNAc)-L-Ser/Thr beta-N-acetylglucosaminidase (EC 3.2.1.169); acts on cleave beta-O-linked GlcNAc of host glycan
GH84: hyaluronidase (EC 3.2.1.35); acts on hyaluronan
GH84: N-acetyl beta-glucosaminidase (EC 3.2.1.52); acts on mucin
GH88: d-4,5-unsaturated beta-glucuronyl hydrolase (EC 3.2.1.-); acts on sulfated glycosaminoglycans
GH88: unsaturated chondroitin disaccharide hydrolase (EC 3.2.1.180); acts on sulfated glycosaminoglycans
GH89: alpha-N-acetylglucosaminidase (EC 3.2.1.50); acts on alpha-Linked N-acetylglucosamine mucin
GH95: alpha-L-fucosidase (EC 3.2.1.51); acts on alpha-L-fucoside
GH98: blood-group endo-beta-1,4-galactosidase (EC 3.2.1.102); acts on blood group A and B substances, host glycans
PL12: heparin lyase / heparin lyase I (EC 4.2.2.7); acts on Heparin and heparan sulfate(host glycan)
PL12: heparin-sulfate lyase (EC 4.2.2.8); acts on heparin sulfate(host glycan)
PL13: heparin lyase (EC 4.2.2.7); acts on heparin and heparan sulfate(host glycan)
PL16: hyaluronan lyase (EC 4.2.2.1); acts on hyaluronan
PL21: heparin lyase (EC 4.2.2.7); acts on Heparin and heparan sulfate(host glycan)
PL21: heparin-sulfate lyase (EC 4.2.2.8); acts on heparin sulfate(host glycan)
PL30: hyaluronate lyase (EC 4.2.2.1); acts on hyaluronate(host glycan)
PL33: hyaluronate lyase (EC 4.2.2.1); acts on hyaluronate(host glycan)
PL33: chondroitin sulfate lyase (EC 4.2.2.20); acts on glycosaminoglycans(host glycan)
PL37: heparin-sulfate lyase / heparin lyase III (EC 4.2.2.8); acts on heparin sulfate(host glycan)
PL6: chondroitinase B (EC 4.2.2.19); acts on dermatan sulfate(host glycan)
PL8: hyaluronate lyase (EC 4.2.2.1); acts on hyaluronan
PL8: chondroitin AC lyase (EC 4.2.2.5); acts on glycosaminoglycans(host glycan)
PL8: heparin lyase / heparin lyase I (EC 4.2.2.7); acts on Heparin and heparan sulfate(host glycan)
GH38: mannosyl-oligosaccharide alpha-1,2-mannosidase (EC 3.2.1.113); acts on mannosyl-oligosaccharide
GH38: mannosyl-oligosaccharide alpha-1,3-1,6-mannosidase (EC 3.2.1.114); acts on mannosyl-oligosaccharide
GH38: alpha-mannosidase (EC 3.2.1.24); acts on mannosyl-oligosaccharide
GH47: alpha-mannosidase (EC 3.2.1.113); acts on mannosyl-oligosaccharide
GH63: mannosyl-oligosaccharide exo-a-1,2-glucosidase (EC 3.2.1.106); acts on mannosyl-oligosaccharide
GH85: mannosyl-oligosaccharide endo-b-1,4-N-acetylglucosaminidase (EC 3.2.1.96); acts on mannosyl-oligosaccharide
GH92: mannosyl-oligosaccharide alpha-1,3-mannosidase (EC 3.2.1.-); acts on mannosyl-oligosaccharide
GH92: mannosyl-oligosaccharide exo-a-1,4-mannosidase (EC 3.2.1.-); acts on mannosyl-oligosaccharide
GH92: mannosyl-oligosaccharide endo-a-1,P-mannosidase (EC 3.2.1.-); acts on mannosyl-oligosaccharide
GH92: mannosyl-oligosaccharide alpha-1,2-mannosidase (EC 3.2.1.113); acts on mannosyl-oligosaccharide
GH92: alpha-mannosidase (EC 3.2.1.24); acts on mannosyl-oligosaccharide
GH99: mannosyl-oligosaccharide endo-a-1,2-mannosidase (EC 3.2.1.130); acts on host N-glycan
GH73: mannosyl-oligosaccharide endo-b-1,4-N-acetylglucosaminidase (EC 3.2.1.96); acts on mannosyl-glycoprotein
GH33: trans-sialidase (EC 2.4.1.-); acts on sialic acid
GH33: sialidase or neuraminidase (EC 3.2.1.18); acts on sialic acid (O-glycan, N-glycan, mucin, host glycan)
GH33: anhydrosialidase (EC 4.2.2.15); acts on sialic acid (O-glycan, N-glycan, mucin, host glycan)
GH34: sialidase or neuraminidase (EC 3.2.1.18); acts on sialic acid (O-glycan, N-glycan, mucin, host glycan)
GH58: endo-N-acetylneuraminidase or endo-sialidase (EC 3.2.1.129); acts on sialic acid
CBM40: Modules of approx. 200 residues, found at the N-terminus of GH33 sialidases. Can also be found inserted in the beta-propeller of GH33 sialidases. The sialic acid binding function has been demonstrated for the N-terminal CBM40 of Vibrio cholerae sialidase (Moustafa et al. (2004) J Biol Chem 279:40819-26) (PMID: 15226294).; acts on sialic acid
GH92: alpha-1,2-mannosidase (EC 3.2.1.-); acts on host N-glycan
GH92: alpha-1,3-mannosidase (EC 3.2.1.-); acts on host N-glycan
CBM105: chondroitin sulfate binding
CE18: N-acetylgalactosaminegalactan deacetylase (EC 3.5.1.-); acts on N-acetylgalactosaminegalactan deacetylase
GH123: exo-b-1,3-N-acetylgalactosaminidase (EC 3.2.1.-)
GH123: exo-b-1,4-N-acetylgalactosaminidase (EC 3.2.1.-)
GH123: b-N-acetyl-4-sulfo-galactosaminidase (EC 3.2.1.-)
GH123: endo-b-1,4-N-acetylgalactosaminidase (EC 3.2.1.-)
GH123: endo-b-1,3-N-acetylgalactosaminidase (EC 3.2.1.-)
GH16: mucin endo-b-1,4-galactosidase (EC 3.2.1.-)
GH18: mannosyl-oligosaccharide exo-b-1,4-N-acetylglucosaminidase (EC 3.2.1.-)
GH18: b-N-acetylhexosaminidase (EC 3.2.1.52)
GH20: b-N-acetylgalactosaminidase (EC 3.2.1.53)
GH20: mannosyl-oligosaccharide endo-b-1,4-N-acetylglucosaminidase (EC 3.2.1.96)
GH29: antigen a-1,6-fucosidase (EC 3.2.1.127)
GH29: a-1,3-L-galactosidase (EC 3.2.1.-)
GH29: antigen exo-a-1,4-fucosidase (EC 3.2.1.-)
GH29: a-L-glucosidase (EC 3.2.1.-)
GH3: protein O endo-a-N-acetylgalactosaminidase (EC 3.2.1.97)
GH33: a-(2-keto)-(3-deoxy)-nononic acid hydrolase (KDNase) (EC 3.2.1.-); acts on pectin (rhamnogalacturonan II), lipopolysaccharides (bacteria)
GH33: LPS exo-a-3-deoxy-2-octulosonidase (Kdo hydrolase) (EC 3.2.1.124)
GH36: antigen a-1,3-galactosidase (EC 3.2.1.-)
GH36: antigen exo-a-1,3-galactosamine (EC 3.2.1.-)
GH42: antigen exo-b-1,3-galactosidase (EC 3.2.1.-)
GH88: gellan unsaturated-b-1,4-glucuronidase (EC 3.2.1.179)
PL15: exo-heparin lyase (reducing-end specific) (EC 4.2.2.-)
PL17: hyaluronate lyase (EC 4.2.2.1)
PL21: acharan-sulfate lyase (EC 4.2.2.-)
PL23: chondroitin lyase/chondroitinase (EC 4.2.2.-)
PL29: hyaluronate lyase (EC 4.2.2.1)
PL29: chondroitin AC lyase (EC 4.2.2.5)
PL29: chondroitin B lyase (EC 4.2.2.19)
PL35: hyaluronate lyase (EC 4.2.2.1)
PL35: heparin-sulfate lyase (EC 4.2.2.8)
PL35: chondroitin lyase/chondroitinase (EC 4.2.2.-)
PL37: chondroitin AC lyase (EC 4.2.2.5)
PL8: chondroitin B lyase (EC 4.2.2.19)
PL8: exo-hyaluronate lyase (EC 4.2.2.-)
GH127: hydroxyproline exo-b-1,2-arabinofunosidase (EC 3.2.1.-)
GH31: mannosyl-oligosaccharide exo-a-1,3-glucosidase (EC 3.2.1.207); acts on mannosyl-oligosaccharide
GH38: mannosyl-oligosaccharide endo-a-1,P-mannosidase (EC 3.2.1.-); acts on mannosyl-oligosaccharide
GH38: mannosyl-oligosaccharide exo-a-1,6-mannosidase (EC 3.2.1.163); acts on mannosyl-oligosaccharide